Reaction: deamido-NAD+:hydrogencarbonate nicotinate-beta-D-ribonucleotidyltransferase
KEGG reaction R12017

[Equation]
Deamino-NAD+ + HCO3- <=> AMP + Pyridinium-3,5-biscarboxylic acid mononucleotide

[Compounds]
AMP (C00020, C10H14N5O7P)
HCO3- (C00288, HCO3)
Deamino-NAD+ (C00857, C21H27N6O15P2)
Pyridinium-3,5-biscarboxylic acid mononucleotide (C21851, C12H15NO11P)

[Substrate-product pairs]
AMP / Deamino-NAD+ (RC00002)
Deamino-NAD+ / Pyridinium-3,5-biscarboxylic acid mononucleotide (RC03521)

[Enzymes]
pyridinium-3,5-biscarboxylic acid mononucleotide synthase (EC 2.5.1.143)

[Orthologs]
pyridinium-3,5-biscarboxylic acid mononucleotide synthase (larB, K06898)

[Cross-references]
RHEA: 54759
